Riboflavin biosynthesis in Oceanobacillus iheyensis (strain DSM 14371 / CIP 107618 / JCM 11309 / KCTC 3954 / HTE831)

Class: Cofactor biosynthesis

Sub-pathway: 2-hydroxy-3-oxobutyl phosphate from D-ribulose 5-phosphate
Step 1 of 1: 3,4-dihydroxy-2-butanone 4-phosphate synthase, gene ribB (OB3214), UniProt Q8CWF6, EC 4.1.99.12
  D-ribulose 5-phosphate = (2S)-2-hydroxy-3-oxobutyl phosphate + formate + H(+) [RHEA:18457]
  Cofactors: Mg(2+), Mn(2+)
  Evidence for the pathway: by sequence model

Sub-pathway: riboflavin from 2-hydroxy-3-oxobutyl phosphate and 5-amino-6-(D-ribitylamino)uracil
Step 1 of 2: 6,7-dimethyl-8-ribityllumazine synthase, gene ribH (OB3213), UniProt Q8ELL1, EC 2.5.1.78
  (2S)-2-hydroxy-3-oxobutyl phosphate + 5-amino-6-(D-ribitylamino)uracil = 6,7-dimethyl-8-(1-D-ribityl)lumazine + phosphate + 2 H2O + H(+) [RHEA:26152]
  Function: Catalyzes the formation of 6,7-dimethyl-8-ribityllumazine by condensation of 5-amino-6-(D-ribitylamino)uracil with 3,4-dihydroxy-2-butanone 4-phosphate. This is the penultimate step in the biosynthesis of riboflavin.
  Evidence for the pathway: by sequence model
